MNXR184213: reaction in the MetaNetX namespace

Reaction: Reduced flavin (MNXM728242) + O2 (MNXM735438) + Lup-20(29)-en-28-al, 3beta-hydroxy- (MNXM97456) = Flavin (MNXM729101) + betulinic acid (MNXM94519) + H2O (WATER)
Not balanced or not checked.

The same reaction in each source database:
- ModelSEED rxn41719: O2 + Reduced flavin + betulin aldehyde = H2O + 2 H+ + Betulinic acid + Flavin
